Organism: Homo sapiens
EC: 4.2.1.68
Location: Mitochondrion (Probable)
General function: Involved in cellular amino acid catabolic process
Specific function: May regulate thymidylate synthase activity
Domains: MR_MLE (PF01188), MR_MLE_N (PF02746)

Associated metabolites:
Magnesium

Gene Ontology:
Function: catalytic activity
Process: metabolic process; cellular metabolic process; cellular amino acid and derivative metabolic process; cellular amino acid metabolic process; cellular amino acid catabolic process

References:
PMID 14702039, PMID 15489334, PMID 8493092, PMID 8764108, PMID 8869746, PMID 14508106, PMID 16162288, PMID 15994970

Protein: Mitochondrial enolase superfamily member 1 (gene ENOSF1, UniProt Q7L5Y1, HMDBP08715, locus 18p11.32); also called Antisense RNA to thymidylate synthase, rTS